Salmonella SseK3 to TNF-NFKB signaling pathway
KEGG network element N01114, Homo sapiens
Type: Pathogen

Definition
SseK3 -| TNFRSF1A

Steps
1. SseK3 (sseK3) inhibits TNFRSF1A.

Perturbants
* K23943 (SseK3)  sseK3; type III secretion system effector arginine glycosyltransferase

Genes
* TNFRSF1A; TNF receptor superfamily member 1A (GeneID 7132)

Network maps
* TNF signaling (nt06516)
* Salmonella (nt06181)

Pathways
* Salmonella infection (hsa05132)

Diseases
* Salmonellosis (H00113)

References
* El Qaidi S et al. NleB/SseK effectors from Citrobacter rodentium, Escherichia coli, and Salmonella enterica display distinct differences in host substrate specificity. J Biol Chem 292:11423-11430 (2017) doi:10.1074/jbc.M117.790675
* Newson JPM et al. Salmonella Effectors SseK1 and SseK3 Target Death Domain Proteins in the TNF and TRAIL Signaling Pathways. Mol Cell Proteomics 18:1138-1156 (2019) doi:10.1074/mcp.RA118.001093
